NFKBIB (NFKB inhibitor beta)
Homo sapiens, OmniPath curated transcription factor targets

Targets, with the resources that list them (1):
- IFNB1 (interferon beta 1): CollecTRI, TRRUST; PMID 10074115
